OptFlux repository model iWV1314: Uptake reactions (Other)
Organism: an organism that the file does not name
6 reactions.

Boundary reactions, extracellular, closed by default: phosphate_H3O4P; sulfite_H2O3S; nitrate_NO3; oxygen; NH3_H3N; CO2_CO2.